Caption: Ischemia leads to inflammation, tissue injury, and ROS production, which, when coupled with reperfusion can lead to injury. Gaseous transmitters now known to be produced endogenously (e.g. CO, NO) may have the ability to modify the response to IR injury at various points along the pathway to injury.
Paper: Subcellular Energetics and Metabolism: Potential Therapeutic Applications. Robert H. Thiele. Anesth Analg. ;124(6):1872-1885. PMC5438276, F6
Pathway figure: Ischemia leads to inflammation, tissue injury, and ROS production, which, when coupled with reperfusion can lead to injury
